# Cyclin L1-CDK11B(p58) complex
Organism: Mus musculus
Complex Portal accession: CPX-352

Cyclin-dependent protein kinase complex. Appears to be involved in early events in the establishment of the centromere protection machinery and is required for centrosome maturation and centriole duplication, including sister chromatid cohesion. Also plays a role in apoptosis, apparently by phosphorylating and down-regulating members of the BCL-2 family of proteins. The p58 isoform of CDK11B is expressed during G2 and M phases, upon activation of an internal ribosome entry site present in the CDK11 mRNA.

Properties: CDKs have a two-lobed structure. The amino-terminal lobe contains beta-sheets, the carboxy-terminal lobe is rich in alpha-helices, and the active site is sandwiched in-between. In the cyclin-free, monomeric form the CDK catalytic cleft is closed by a region known as the T-loop, preventing enzymatic activity. Cyclin binding leads to a conformational change, enabling activation of catalytic activity.

Gene Ontology: cyclin-dependent protein serine/threonine kinase activity (GO:0004693); regulation of apoptotic process (GO:0042981); cyclin-dependent protein kinase holoenzyme complex (GO:0000307); regulation of centrosome cycle (GO:0046605); regulation of cell cycle (GO:0051726); protein kinase activity (GO:0004672)

Components:
Cdk11b (Cyclin-dependent kinase 11B, UniProt P24788-2)
Ccnl1 (Cyclin-L1, UniProt Q52KE7)

EC: 2.7.11.22
Evidence: biological system reconstruction evidence based on homology evidence used in manual assertion (ECO:0005610)